Caption: Cysteine supply and metabolic circuits for the renal epithelial proximal tubular cells. The net intracellular supply of cysteine is a sum of different contributions. After glomerular filtration, there is an increase in the proximal tubule luminal content of CysSSP and also of glutathione (can also be secreted) and cysteine disulfides (CysSSX, mainly cystine). CysSSP undergoes reabsorption by lysosomal-mediated uptake [,,,] (A). CysSS is reabsorbed by cysteine-related transporters that include the heterodimer b0,+AT-rBAT, encoded respectively by SLC7A9-SLC3A1 [,]) (B). PEPT2 (encoded by Slc15a2) apical influx of CysGly [] also contributes toto cysteine intracellular availability (C). The extracellular thiol pool that nourishes the kidney tubular cell with Cys also has the contribution of the mercapturate pathway (D). The GGT, the first enzyme of the mercapturate pathway, has the highest activity in kidney epithelial tubular cells and hydrolyzes glutathione, contributing with CysGly and cysteine disulfides for the pool. The trans-epithelial transport of cysteine involves is the taken up through the brush border membrane (B) and its exit through the 4F2hc/LAT-2 transporter at the basolateral membrane [] (E). Once inside the cell, cystine and CysGly are converted in Cys, which may undergo several metabolic circuitries: H2S-producing enzymatic pathways, CDO-mediated oxidative metabolism, GSH synthesis and protein incorporation (F). Intracellular CysSSX may also be N-acetylated by the last mercapturate pathway activity of NAT8 and eliminated in urine (G). CDO: cysteine dioxygenase; CTNS: cystinosin; Cys: cysteine; CysGly: cysteinylglycine; CysSSP: cysteinylated proteins; DP: Dipeptidases; GGT: γ-glutamyl transpeptidase; GSH: glutathione; H2S: hydrogen sulfide; PTCs: proximal tubular cells. Created with Biorender.com; accessed on 22 January 2022.
Paper: Cysteine as a Multifaceted Player in Kidney, the Cysteine-Related Thiolome and Its Implications for Precision Medicine. Maria João Correia, et al. Molecules. 2022 Feb;27(4):1416. PMC8874463, F1
Pathway figure: Cysteine as a Multifaceted Player in Kidney, the Cysteine-Related Thiolome and Its Implications for Precision Medicine
